Peptidyl-diphthamide biosynthesis in Saccharomyces cerevisiae (strain ATCC 204508 / S288c) (Baker's yeast)

Class: Protein modification

Member: NADH-cytochrome b5 reductase 1, gene CBR1 (YIL043C), UniProt P38626, EC 1.6.2.2
  2 Fe(III)-[cytochrome b5] + NADH = 2 Fe(II)-[cytochrome b5] + NAD(+) + H(+) [RHEA:46680] PMID:14930
  2 Fe(3+)-[Dph3] + NADH => 2 Fe(2+)-[Dph3] + NAD(+) + H(+) [RHEA:71231] PMID:27694803
  Cofactors: FAD
  Regulation: Competitively inhibited by NAD(+). Inhibited by mercurials such as p-chloromercuribenzoate (PCMB) and HgCl(2). Enzymatic activity increases under anaerobic conditions.
  Location: Mitochondrion outer membrane; Single-pass membrane protein
  Function: NADH-dependent reductase for KTI11/DPH3 and cytochrome b5 (PubMed:10622712, PubMed:14930, PubMed:27694803, PubMed:31463593, PubMed:34154323). Required for the first step of diphthamide biosynthesis, a post-translational modification of histidine which occurs in elongation factor 2 (PubMed:27694803, PubMed:31463593, PubMed:34154323). DPH1 and DPH2 transfer a 3-amino-3-carboxypropyl (ACP) group from S-adenosyl-L-methionine (SAM) to a histidine residue, the reaction is assisted by a reduction system comprising KTI11/DPH3 and a NADH-dependent reductase, predominantly CBR1 (PubMed:31463593, PubMed:34154323). By reducing KTI11/DPH3, also involved in the formation of the tRNA wobble base modification mcm5s 2U (5-methoxycarbonylmethyl-2-thiouridine), mediated by the elongator complex (PubMed:27694803). The cytochrome b5/NADH cytochrome b5 reductase electron transfer system supports the catalytic activity of several sterol biosynthetic enzymes (PubMed:10622712). Plays a role in bud morphology (PubMed:17895367).
  Evidence for the pathway: experimental (PMID:34154323)
Member: 2-(3-amino-3-carboxypropyl)histidine synthase subunit 1, gene DPH1 (YIL103W), UniProt P40487, EC 2.5.1.108
  L-histidyl-[translation elongation factor 2] + S-adenosyl-L-methionine = 2-[(3S)-amino-3-carboxypropyl]-L-histidyl-[translation elongation factor 2] + S-methyl-5'-thioadenosine + H(+) [RHEA:36783] PMID:24422557, PMID:15485916, PMID:31463593
  Cofactors: [4Fe-4S] cluster
  Location: Cytoplasm
  Evidence for the pathway: curator inference (PMID:15485916)
Member: 2-(3-amino-3-carboxypropyl)histidine synthase subunit 2, gene DPH2 (YKL191W), UniProt P32461
  Cofactors: [4Fe-4S] cluster
  Location: Cytoplasm
  Function: Required for the first step of diphthamide biosynthesis, a post-translational modification of histidine which occurs in elongation factor 2 (PubMed:24422557, PubMed:27694803, PubMed:31463593, PubMed:32576952, PubMed:34154323, PubMed:8406038). DPH1 and DPH2 transfer a 3-amino-3-carboxypropyl (ACP) group from S-adenosyl-L-methionine (SAM) to a histidine residue, the reaction is assisted by a reduction system comprising KTI11/DPH3 and a NADH-dependent reductase, predominantly CBR1 (PubMed:24422557, PubMed:27694803, PubMed:31463593, PubMed:34154323, PubMed:8406038). Facilitates the reduction of the catalytic iron-sulfur cluster found in the DPH1 subunit (PubMed:31463593).
  Evidence for the pathway: curator inference (PMID:8406038)
Member: Diphthine methyl ester synthase, gene DPH5 (YLR172C), UniProt P32469, EC 2.1.1.314
  2-[(3S)-amino-3-carboxypropyl]-L-histidyl-[translation elongation factor 2] + 4 S-adenosyl-L-methionine = diphthine methyl ester-[translation elongation factor 2] + 4 S-adenosyl-L-homocysteine + 3 H(+) [RHEA:42652] PMID:24739148
  Location: Cytoplasm
  Function: S-adenosyl-L-methionine-dependent methyltransferase that catalyzes four methylations of the modified target histidine residue in translation elongation factor 2 (EF-2), to form an intermediate called diphthine methyl ester. The four successive methylation reactions represent the second step of diphthamide biosynthesis.
Member: Diphthine--ammonia ligase, gene DPH6 (YLR143W), UniProt Q12429, EC 6.3.1.14
  diphthine-[translation elongation factor 2] + NH4(+) + ATP = diphthamide-[translation elongation factor 2] + AMP + diphosphate + H(+) [RHEA:19753] PMID:23169644
  Location: Cytoplasm
  Function: Amidase that catalyzes the last step of diphthamide biosynthesis using ammonium and ATP. Diphthamide biosynthesis consists in the conversion of an L-histidine residue in the translation elongation factor eEF-2 (EFT1 or EFT2) to diphthamide.
  Evidence for the pathway: experimental (PMID:23169644)
Member: Diphthamide biosynthesis protein 3, gene KTI11 (YBL071W-A), UniProt Q3E840
  [3Fe-4S](1+)-[protein] + Fe(2+)-[Dph3] = [3Fe-4S](0)-[protein] + Fe(3+)-[Dph3] [RHEA:71235] PMID:24422557
  2 [3Fe-4S](0)-[protein] + 2 Fe(2+)-[Dph3] + NADH = 2 [4Fe-4S](1+)-[protein] + 2 [Dph3] + NAD(+) + H(+) [RHEA:71239] PMID:34154323
  Location: Cytoplasm. Nucleus
  Evidence for the pathway: experimental (PMID:15485916)
Member: Diphthine methyltransferase, gene RRT2 (YBR246W), UniProt P38332, EC 3.1.1.97
  diphthine methyl ester-[translation elongation factor 2] + H2O = diphthine-[translation elongation factor 2] + methanol + H(+) [RHEA:42656] PMID:24739148
  Location: Cytoplasm. Endosome
